Left side:
- flavokermesate [laccaic acid D(1−)]: CHEBI:149532; formula C16H9O7, charge -1; SMILES Cc1c(C(=O)[O-])c(O)cc2c1C(=O)c1c(O)cc(O)cc1C2=O
- UDP-alpha-D-glucose [UDP-α-D-glucose(2−)]: CHEBI:58885; formula C15H22N2O17P2, charge -2; SMILES O=c1ccn([C@@H]2O[C@H](COP(=O)([O-])OP(=O)([O-])O[C@H]3O[C@H](CO)[C@@H](O)[C@H](O)[C@H]3O)[C@@H](O)[C@H]2O)c(=O)[nH]1
Right side:
- flavokermesate 7-C-beta-D-glucoside [flavokermesate 7-C-β-D-glucoside(2−)]: CHEBI:149533; formula C22H18O12, charge -2; SMILES Cc1c(C(=O)[O-])c(O)cc2c1C(=O)c1c(cc([O-])c([C@@H]3O[C@H](CO)[C@@H](O)[C@H](O)[C@H]3O)c1O)C2=O
- UDP [UDP(3−)]: CHEBI:58223; formula C9H11N2O12P2, charge -3; SMILES O=c1ccn([C@@H]2O[C@H](COP(=O)([O-])OP(=O)([O-])[O-])[C@@H](O)[C@H]2O)c(=O)[nH]1
- 2 x H(+) [hydron]: CHEBI:15378; formula H, charge 1; SMILES [H+]
Reaction SMILES (left to right): CC1=C(C(=O)[O-])C(O)=CC2=C1C(=O)C1=C(O)\C=C(O)/C=C\1C2=O.O=C1C=CN([C@@H]2O[C@H](COP(=O)([O-])OP(=O)([O-])O[C@H]3O[C@H](CO)[C@@H](O)[C@H](O)[C@H]3O)[C@@H](O)[C@H]2O)C(=O)N1>>CC1=C(C(=O)[O-])C(O)=CC2=C1C(=O)C1=C(O)\C([C@@H]3O[C@H](CO)[C@@H](O)[C@H](O)[C@H]3O)=C([O-])/C=C\1C2=O.O=C1C=CN([C@@H]2O[C@H](COP(=O)([O-])OP(=O)([O-])[O-])[C@@H](O)[C@H]2O)C(=O)N1.[H+].[H+]
Status: approved, chemically balanced.

Enzymes curated in Swiss-Prot (1 proteins, 1 organisms):
- Dactylopius coccus (Cochineal): UTG2, UDP-glucosyltransferase 2 (A0A291PQH4; physiological direction left-to-right; experimental; PMID:29215010)

Literature: PMID:29215010

These participants make up RHEA:63756: flavokermesate + UDP-alpha-D-glucose = flavokermesate 7-C-beta-D-glucoside + UDP + 2 H(+)
